MIR338 (microRNA 338)
Signalling relations curated in SPIKE. Organism: Homo sapiens.

- Downstream: MIR338 inhibits (-) COX4I1 [Aschrafi 2008, PMID 19020050]